A mathematical model (Rattus norvegicus)

Compartments: cytoplasm (size 1) GO:0005737; ER (size 1) GO:0005783; mitochondria (size 1)

Species
- G-alpha [cytoplasm]: symbol G_alpha; initial 0.01; UniProt Q9JID2 Gna11
- PLC [cytoplasm]: initial 0.01; UniProt P10687 Plcb1
- Calcium-Cyt [cytoplasm]: symbol Ca_cyt; initial 0.01; CHEBI:29108; KEGG C00076; GO:0005737
- Calcium-ER [ER]: symbol Ca_ER; initial 10; GO:0005783; CHEBI:29108; KEGG C00076
- Calcium-mit [mitochondria]: symbol Ca_mit; initial 0.001; CHEBI:29108; KEGG C00076; GO:0005739

Rules and equations
- d(G_alpha)/dt = k1 + k2 * G_alpha - k3 * G_alpha * PLC / (G_alpha + K4) - k5 * G_alpha * Ca_cyt / (G_alpha + K6)
- d(PLC)/dt = k7 * G_alpha - k8 * PLC / (PLC + K9)
- d(Ca_cyt)/dt = (Ca_ER - Ca_cyt) * k10 * Ca_cyt * PLC^4 / (PLC^4 + K11^4) + k12 * PLC + k13 * G_alpha - k14 * Ca_cyt / (Ca_cyt + K15) - k16 * Ca_cyt / (Ca_cyt + K17) - k18 * Ca_cyt^8 / (K19^8 + Ca_cyt^8) + (Ca_mit - Ca_cyt) * k20 * Ca_cyt / (Ca_cyt + K21)
- d(Ca_ER)/dt = (-(Ca_ER - Ca_cyt)) * k10 * Ca_cyt * PLC^4 / (PLC^4 + K11^4) + k16 * Ca_cyt / (Ca_cyt + K17)
- d(Ca_mit)/dt = k18 * Ca_cyt^8 / (K19^8 + Ca_cyt^8) - (Ca_mit - Ca_cyt) * k20 * Ca_cyt / (Ca_cyt + K21)

Parameters
k1 = 0.35; k2 = 0; k3 = 0.0001; K4 = 0.783; k5 = 1.24; K6 = 0.7; k7 = 5.82; k8 = 32.24; K9 = 29.09; k10 = 0.93; K11 = 2.667; k12 = 0.76
k13 = 0; k14 = 149; K15 = 0.16; k16 = 20.9; K17 = 0.05; k18 = 79; K19 = 2; k20 = 1.5; K21 = 1.5

This is Larsen2004_CalciumSpiking (BioModels BIOMD0000000330).

Organism: Rattus norvegicus
Publication: PMID 14871603
Annotated as: GO:0019722

This model is from the article:
On the encoding and decoding of calcium signals in hepatocytes
Ann Zahle Larsen, Lars Folke Olsen and Ursula Kummera Biophysical ChemistryVolume 107, Issue 1, 1 January 2004, Pages 83-99 14871603,
Abstract:
Many different agonists use calcium as a second messenger. Despite intensive research in intracellular calcium signalling it is an unsolved riddle how the different types of information represented by the different agonists, is encoded using the universal carrier calcium. It is also still not clear how the information encoded is decoded again into the intracellular specific information at the site of enzymes and genes. After the discovery of calcium oscillations, one likely mechanism is that information is encoded in the frequency, amplitude and waveform of the oscillations. This hypothesis has received some experimental support. However, the mechanism of decoding of oscillatory signals is still not known. Here, we study a mechanistic model of calcium oscillations, which is able to reproduce both spiking and bursting calcium oscillations. We use the model to study the decoding of calcium signals on the basis of co-operativity of calcium binding to various proteins. We show that this co-operativity offers a simple way to decode different calcium dynamics into different enzyme activities.
Note:
This model corresponds to the 5 variable receptor-operated model, as described by Larsen et al., 2004. This model is a modified version of the model described in Kummer 2000 (PMID:10968983)